Ortholog: solute carrier family 31 (copper transporter), member 2
KEGG ortholog K14687
Symbol: SLC31A2, CTR2

Genes in model organisms
  Homo sapiens (human): SLC31A2
  Rattus norvegicus (rat): Slc31a2
